MNXR103194: Glyceryl Transferase - murein

Reaction: Glyceryl Braun prolipoprotein + 2-hexadecanoyl-sn-glycero-3-phospho-(1'-sn-glycerol) = Braun prolipoprotein + dipalmitoyl phosphatidylglycerol
Not balanced or not checked.
Compounds:
- Glyceryl Braun prolipoprotein (MNXM147477; biggM:glyceryl_prolpp)
- 2-hexadecanoyl-sn-glycero-3-phospho-(1'-sn-glycerol) (MNXM34740; slm:000046415), C22H44O9P, charge -1, SMILES CCCCCCCCCCCCCCCC(=O)O[C@H](CO)COP(=O)([O-])OC[C@@H](O)CO
- Braun prolipoprotein (MNXM148979; biggM:prolpp)
- dipalmitoyl phosphatidylglycerol (MNXM734041; chebi:60724), C38H75O10P, charge 0, SMILES CCCCCCCCCCCCCCCC(=O)OCC(COP(=O)(O)OCC(O)CO)OC(=O)CCCCCCCCCCCCCCC

The same reaction in each source database:
- BiGG PROLPPGT160 (Glyceryl Transferase - murein): 2-Acyl-sn-glycero-3-phosphoglycerol (n-C16:0) + Glyceryl Braun prolipoprotein = Phosphatidylglycerol (dihexadecanoyl, n-C16:0) + Braun prolipoprotein
